# Homoserine kinase (thrB, b0003, UniProt P00547); also called HK, HSK

Organism: Escherichia coli K-12 MG1655
EC: 2.7.1.39
Location: Cytoplasm (Probable)
General function: Involved in ATP binding
Specific function: Catalyzes the ATP-dependent phosphorylation of L- homoserine to L-homoserine phosphate. Is also able to phosphorylate the hydroxy group on gamma-carbon of L-homoserine analogs when the functional group at the alpha-position is a carboxyl, an ester, or even a hydroxymethyl group. Neither L- threonine nor L-serine are substrates of the enzyme

## Reactions
L-Homoserine + Adenosine triphosphate => Adenosine diphosphate + Hydrogen ion + O-Phosphohomoserine + ADP

## Pathways
Secondary Metabolites: threonine biosynthesis from aspartate (PW000976); threonine biosynthesis (PW000817); Glycine, serine and threonine metabolism (ec00260); Metabolic pathways (eco01100); Microbial metabolism in diverse environments (ec01120)

## Metabolites
Adenosine triphosphate; ADP; Hydrogen ion; L-Homoserine; O-Phosphohomoserine

## Gene Ontology
Function: adenyl nucleotide binding; adenyl ribonucleotide binding; ATP binding; binding; catalytic activity; homoserine kinase activity; kinase activity; nucleoside binding; phosphotransferase activity, alcohol group as acceptor; purine nucleoside binding; transferase activity; transferase activity, transferring phosphorus-containing groups
Process: aspartate family amino acid metabolic process; cellular amino acid and derivative metabolic process; cellular amino acid metabolic process; cellular metabolic process; metabolic process; phosphate metabolic process; phosphorus metabolic process; phosphorylation; threonine metabolic process

## References
PMID 9278503, PMID 7610040, PMID 6259626, PMID 16738553, PMID 8973190, PMID 1630901